1,2-propanediol degradation in Rhodopseudomonas palustris (strain BisB18)

Class: Polyol metabolism

Member: Phosphate propanoyltransferase, gene pduL (RPC_1169), UniProt Q21A54, EC 2.3.1.222
  propanoyl phosphate + CoA => propanoyl-CoA + phosphate [RHEA:28046] PMID:26959993
  Cofactors: Zn(2+)
  Location: Bacterial microcompartment
  Function: Involved in 1,2-propanediol (1,2-PD) utilization within the bacterial microcompartment (BMC) dedicated to 1,2-PD degradation by catalyzing the conversion of propanoyl-CoA to propanoyl-phosphate. CoA is regenerated within the pdu BMC (for use by PduP) via this enzyme, although there must also be cofactor transport across the BMC (PubMed:26959993). Directly targeted to the BMC (By similarity). Phosphate is probably the first substrate to bind in the forward direction. CoA is probably the first substrate to bind in the reverse direction, and might bind to the enzyme as the BMC assembles, ensuring cofactor encapsulation (Probable).
